Benomyl
Haemonchus contortus, Comparative Toxicogenomics Database, MeSH D001542

Interactions in context:
- TUB1 protein affects the susceptibility to Benomyl (PMID 7877171)
